MetaCyc pathway: flavonol acylglucoside biosynthesis I-kaempferol derivatives

10 reactions in ModelSEED biochemistry, ordered through shared intermediates.

1. rxn04463 | UDPglucose:flavonol 3-O-D-glucosyltransferase | UDP-glucose + Luteolin => UDP + H+ + Kaempferol 3-O-glucoside | EC 2.4.1.91; dG'0 -17.7 +/- 0.5 kcal/mol (eQuilibrator)
2. rxn26524 | RXN1F-461.c | Kaempferol + UDP-GLUCOSE => UDP + H+ + Kaempferol 3-O-glucoside | EC 2.4.1.91; dG'0 -19.0 +/- 0.4 kcal/mol (eQuilibrator)
3. rxn38541 | RXN1F-461.e.maizeexp.CPD-12575 | UDP-glucose + Kaempferol => UDP + H+ + Kaempferol 3-O-glucoside | EC 2.4.1.91; dG'0 -18.3 +/- 0.5 kcal/mol (eQuilibrator)
4. rxn41592 | kaempferol 3-glucoside 6"-O-feruloyltransferase | CoA + kaempferol 3-O-(6"-O-feruloyl)-glucoside => Feruloyl-CoA + Kaempferol 3-O-glucoside | dG'0 1.4 +/- 0.6 kcal/mol (eQuilibrator)
5. rxn44426 | kaempferol 3-glucoside 4"-O-coumaroyltransferase | CoA + kaempferol 3-O-(4"-O-p-coumaroyl)-glucoside => 4-Coumaroyl-CoA + Kaempferol 3-O-glucoside | dG'0 -0.2 +/- 0.6 kcal/mol (eQuilibrator)
6. rxn43487 | kaempferol 3-(6"-O-p-coumaroyl)-glucoside 3"-coumaroyltransferase | 4-Coumaroyl-CoA + Tribuloside <=> CoA + kaempferol 3-O-(3",6"-O-di-p-coumaroyl)-glucoside | dG'0 0.2 +/- 0.6 kcal/mol (eQuilibrator)
7. rxn47118 | kaempferol 3-glucoside 3"-O-coumaroyltransferase | CoA + kaempferol 3-O-(3"-O-p-coumaroyl)-glucoside => 4-Coumaroyl-CoA + Kaempferol 3-O-glucoside | dG'0 -0.2 +/- 0.6 kcal/mol (eQuilibrator)
8. rxn45342 | kaempferol 3-(6"-O-feruloyl)-glucoside 3"-coumaroyltransferase | 4-Coumaroyl-CoA + kaempferol 3-O-(6"-O-feruloyl)-glucoside <=> CoA + kaempferol 3-O-(3"-O-p-coumaroyl, 6"-O-feruloyl)-glucoside | dG'0 0.2 +/- 0.6 kcal/mol (eQuilibrator)
9. rxn47948 | kaempferol 3-glucoside 6"-O-coumaroyltransferase | CoA + Tribuloside => 4-Coumaroyl-CoA + Kaempferol 3-O-glucoside | dG'0 1.4 +/- 0.6 kcal/mol (eQuilibrator)
10. rxn45343 | kaempferol 3-glucoside-(6"-O-coumaroyl)-glucoside 4"-coumaroyltransferase | 4-Coumaroyl-CoA + Tribuloside <=> CoA + kaempferol 3-O-(4",6"-O-di-p-coumaroyl)-glucoside | dG'0 0.2 +/- 0.6 kcal/mol (eQuilibrator)

Classes: Flavonol Biosynthesis; Flavonoid Biosynthesis; Phenylpropanoid Derivative Biosynthesis; Secondary Metabolite Biosynthesis